RHEA:47292: estrone + reduced [NADPH--hemoprotein reductase] + O2 = 4-hydroxyestrone + oxidized [NADPH--hemoprotein reductase] + H2O + H(+)

Left side:
- estrone: CHEBI:17263; formula C18H22O2, charge 0; SMILES C[C@]12CC[C@@H]3c4ccc(O)cc4CC[C@H]3[C@@H]1CCC2=O
- reduced [NADPH--hemoprotein reductase]: GENERIC:11964; reactive part FMNH2 (CHEBI:57618)
- O2 [dioxygen]: CHEBI:15379; formula O2, charge 0; SMILES O=O
Right side:
- 4-hydroxyestrone: CHEBI:87602; formula C18H22O3, charge 0; SMILES C[C@]12CC[C@@H]3c4ccc(O)c(O)c4CC[C@H]3[C@@H]1CCC2=O
- oxidized [NADPH--hemoprotein reductase]: GENERIC:11965; reactive part FMN (CHEBI:58210)
- H2O [water]: CHEBI:15377; formula H2O, charge 0; SMILES O
- H(+) [hydron]: CHEBI:15378; formula H, charge 1; SMILES [H+]
Reaction SMILES (left to right): [H][C@@]12CCC3=C(C=CC(O)=C3)[C@@]1([H])CC[C@]1(C)C(=O)CC[C@@]21[H].CC1=C(C)C=C2C(=C1)NC1=C(NC(=O)NC1=O)N2C[C@H](O)[C@H](O)[C@H](O)COP(=O)([O-])[O-].O=O>>[H][C@@]12CCC3=C(C=CC(O)=C3O)[C@@]1([H])CC[C@]1(C)C(=O)CC[C@@]21[H].CC1=C(C)C=C2C(=C1)/N=C1/C(=O)[N-]C(=O)N=C1N2C[C@H](O)[C@H](O)[C@H](O)COP(=O)([O-])[O-].[H]O[H].[H+]
Status: approved, chemically balanced.

Enzymes curated in Swiss-Prot (31 proteins, 15 organisms):
- Homo sapiens (Human): CYP1A1, Cytochrome P450 1A1 (P04798; physiological direction left-to-right; experimental; PMID:12865317, PMID:15805301); CYP1A2, Cytochrome P450 1A2 (P05177; physiological direction left-to-right; experimental; PMID:12865317); CYP3A4, Cytochrome P450 3A4 (P08684; physiological direction left-to-right; experimental; PMID:12865317); CYP3A5, Cytochrome P450 3A5 (P20815; physiological direction left-to-right; experimental; PMID:12865317); CYP3A7, Cytochrome P450 3A7 (P24462; physiological direction left-to-right; experimental; PMID:14559847); CYP1B1, Cytochrome P450 1B1 (Q16678; physiological direction left-to-right; experimental; PMID:12865317, PMID:22888116)
- Balaenoptera acutorostrata (Common minke whale) (Balaena rostrata): CYP1A2, Cytochrome P450 1A2 (Q3LFT9; physiological direction left-to-right; by similarity); CYP1A1, Cytochrome P450 1A1 (Q3LFU0; physiological direction left-to-right; by similarity)
- Callithrix jacchus (White-tufted-ear marmoset) (Simia Jacchus): CYP1A2, Cytochrome P450 1A2 (O77810; physiological direction left-to-right; by similarity)
- Canis lupus familiaris (Dog) (Canis familiaris): CYP1A1, Cytochrome P450 1A1 (P56590; physiological direction left-to-right; by similarity); CYP1A2, Cytochrome P450 1A2 (P56592; physiological direction left-to-right; by similarity)
- Cavia porcellus (Guinea pig): CYP1A1, Cytochrome P450 1A1 (Q06367; physiological direction left-to-right; by similarity); CYP1A2, Cytochrome P450 1A2 (Q64391; physiological direction left-to-right; by similarity)
- Felis catus (Cat) (Felis silvestris catus): CYP1A2, Cytochrome P450 1A2 (Q5KQT6; physiological direction left-to-right; by similarity); CYP1A1, Cytochrome P450 1A1 (Q5KQT7; physiological direction left-to-right; by similarity)
- Macaca fascicularis (Crab-eating macaque) (Cynomolgus monkey): CYP1A2, Cytochrome P450 1A2 (O77809; physiological direction left-to-right; by similarity); CYP1A1, Cytochrome P450 1A1 (P33616; physiological direction left-to-right; by similarity)
- Macaca fuscata fuscata (Japanese macaque): CYP1A2, Cytochrome P450 1A2 (Q4H4C3; physiological direction left-to-right; by similarity)
- Macaca mulatta (Rhesus macaque): CYP1A1, Cytochrome P450 1A1 (Q6GUR1; physiological direction left-to-right; by similarity)
- Mesocricetus auratus (Golden hamster): CYP1A2, Cytochrome P450 1A2 (P24453; physiological direction left-to-right; by similarity); CYP1A1, Cytochrome P450 1A1 (Q00557; physiological direction left-to-right; by similarity)
- Mus musculus (Mouse): Cyp1a1, Cytochrome P450 1A1 (P00184; physiological direction left-to-right; by similarity); Cyp1a2, Cytochrome P450 1A2 (P00186; physiological direction left-to-right; by similarity); Cyp1b1, Cytochrome P450 1B1 (Q64429; physiological direction left-to-right; by similarity)
- Oryctolagus cuniculus (Rabbit): CYP1A2, Cytochrome P450 1A2 (P00187; physiological direction left-to-right; by similarity); CYP1A1, Cytochrome P450 1A1 (P05176; physiological direction left-to-right; by similarity)
- Ovis aries (Sheep): CYP1A1, Cytochrome P450 1A1 (P56591; physiological direction left-to-right; by similarity)
- Pongo abelii (Sumatran orangutan) (Pongo pygmaeus abelii): CYP1A2, Cytochrome P450 1A2 (Q5RBQ1; physiological direction left-to-right; by similarity)
- Rattus norvegicus (Rat): Cyp1a1, Cytochrome P450 1A1 (P00185; physiological direction left-to-right; by similarity); Cyp1a2, Cytochrome P450 1A2 (P04799; physiological direction left-to-right; by similarity); Cyp1b1, Cytochrome P450 1B1 (Q64678; physiological direction left-to-right; by similarity)

Literature: PMID:12865317
